Organism: Homo sapiens
Source: UniProt tissue, tissue

Members (4):
1. CFTR, CLCA1, SCNN1A, STING1

Category: Bronchial epithelium